Ligand: AUY954
Type: synthetic organic

Targets:
1. S1P1 receptor [S1pr1] (agonist, selective; pEC50 9.1; mouse; PMID 17114004)
2. S1P1 receptor [S1PR1] (agonist; pEC50 8.9; human; PMID 17114004)
3. S1P2 receptor [S1pr2] (agonist; pEC50 4.7-5.0; mouse; PMID 17114004)
4. S1P3 receptor [S1pr3] (agonist; pEC50 5.9-6.0; mouse; PMID 17114004, 17113298)
5. S1P4 receptor [S1pr4] (agonist, selective; pEC50 5.0-6.0; mouse; PMID 17114004)
6. S1P5 receptor [S1pr5] (agonist, selective; pEC50 6.5; mouse; PMID 17114004)
7. S1P5 receptor [S1PR5] (agonist; pEC50 6.5; human; PMID 17114004)